Reaction: NADH (MNXM10) + dTDP-4-dehydro-beta-L-rhamnose (MNXM1104310) + H(+) (MNXM1) = dTDP-6-deoxy-beta-L-talose (MNXM737509) + NAD(+) (MNXM8)
Mass and charge balanced.
Compounds:
- NADH (MNXM10; chebi:57945), C21H27N7O14P2, charge -2, SMILES NC(=O)C1=CN([C@@H]2O[C@H](COP(=O)([O-])OP(=O)([O-])OC[C@H]3O[C@@H](N4C=NC5=C4N=CN=C5N)[C@H](O)[C@@H]3O)[C@@H](O)[C@H]2O)C=CC1
- dTDP-4-dehydro-beta-L-rhamnose (MNXM1104310; chebi:62830), C16H22N2O15P2, charge -2, SMILES CC1=CN([C@H]2C[C@H](O)[C@@H](COP(=O)([O-])OP(=O)([O-])O[C@H]3O[C@@H](C)C(=O)[C@@H](O)[C@H]3O)O2)C(=O)NC1=O
- H(+) (MNXM1; mnx:PROTON), H, charge 1, SMILES [H+]
- dTDP-6-deoxy-beta-L-talose (MNXM737509; chebi:68576), C16H24N2O15P2, charge -2, SMILES CC1=CN([C@H]2C[C@H](O)[C@@H](COP(=O)([O-])OP(=O)([O-])O[C@H]3O[C@@H](C)[C@@H](O)[C@@H](O)[C@H]3O)O2)C(=O)NC1=O
- NAD(+) (MNXM8; chebi:57540), C21H26N7O14P2, charge -1, SMILES NC(=O)C1=CC=C[N+]([C@@H]2O[C@H](COP(=O)([O-])OP(=O)([O-])OC[C@H]3O[C@@H](N4C=NC5=C4N=CN=C5N)[C@H](O)[C@@H]3O)[C@@H](O)[C@H]2O)=C1

The same reaction in each source database:
- KEGG: dTDP-6-deoxy-beta-L-talose + NAD+ <=> dTDP-4-dehydro-beta-L-rhamnose + NADH + H+
- MetaCyc: dTDP-beta-L-pneumose + NAD+ <= dTDP-4-dehydro-beta-L-rhamnose + NADH + H+
- Rhea: dTDP-6-deoxy-beta-L-talose + NAD(+) = dTDP-4-dehydro-beta-L-rhamnose + NADH + H(+)
- ModelSEED: NAD + dTDP-6-deoxy-L-talose = NADH + H+ + dTDP-4-oxo-L-rhamnose
- ModelSEED: NAD + dTDP-6-deoxy-L-talose = NADH + H+ + dTDP-4-oxo-beta-L-rhamnose

Names: dTDP-6-deoxy-beta-L-talose:NAD+ 4-oxidoreductase; dTDP-6-deoxy-L-talose 4-dehydrogenase (NAD(+)); dTDP-6-deoxy-L-talose 4-dehydrogenase [NAD(P)(+)]
EC numbers: 1.1.1.339 (dTDP-6-deoxy-L-talose 4-dehydrogenase (NAD(+))); 1.1.1.344 (dTDP-6-deoxy-L-talose 4-dehydrogenase [NAD(P)(+)])
Source identifiers: KEGG R10190, MetaCyc RXN-13749, Rhea 34447, ModelSEED rxn40067, ModelSEED rxn40776
MetaNetX MNXR113555
